Drug: Naquotinib (USAN/INN)
KEGG drug D10958

## Properties
  Formula: C30H42N8O3
  Exact mass: 562.3380
  Mol weight: 562.71

## Efficacy
  Antineoplastic, Receptor tyrosine kinase inhibitor

## Targets
  EGFR

## Pathways of the targets
  MAPK signaling pathway (hsa04010)
  ErbB signaling pathway (hsa04012)
  PI3K-Akt signaling pathway (hsa04151)
  Pathways in cancer (hsa05200)

## Class
  Antineoplastic
  DG01918  Tyrosine kinase inhibitor
  DG01917  Receptor tyrosine kinase inhibitor

## Classification
  Drug groups > Antineoplastic > DG01918  Tyrosine kinase inhibitor > DG01917  Receptor tyrosine kinase inhibitor > DG03112  Naquotinib
  Target-based classification of drugs > Protein kinases > Receptor tyrosine kinases (RTK) > EGFR family > EGFR

## Comment
  Treatment of advanced non-small cell lung cancer
  Chemical structure group: DG03112

## Cross-references
  CAS: 1448232-80-1
  PubChem: 342581808
  PDB-CCD: 8RC[PDBj]
